A KEGG ortholog group

Functional classification:
  KEGG Orthology (KO) > Brite Hierarchies > Protein families: genetic information processing > DNA repair and recombination proteins
  Enzymes > 5. Isomerases > 5.6  Isomerases altering macromolecular conformation > 5.6.2  Enzymes altering nucleic acid conformation > 5.6.2.4  DNA 3'-5' helicase
  DNA repair and recombination proteins > Eukaryotic type > Check point factors > Other check point factors

This ortholog is neuron navigator 2.
KEGG ortholog K19483
Symbol: NAV2
EC: 5.6.2.4

Genes in model organisms:
  Homo sapiens (human): NAV2
  Mus musculus (house mouse): Nav2
  Drosophila melanogaster (fruit fly): sick
  Caenorhabditis elegans (nematode): unc-53
  Rattus norvegicus (rat): Nav2
  Danio rerio (zebrafish): nav2a, nav2b

References:
  Marzinke MA et al. 14-3-3epsilon and NAV2 interact to regulate neurite outgrowth and axon elongation. Arch Biochem Biophys 540:94-100 (2013) doi:10.1016/j.abb.2013.10.012
